Clodronic acid
KEGG drug group DG00781

Class:
  Musculo-skeletal system agent
  DG03232  Osteoporosis agent
  DG01600  Bisphosphonate

Members:
  D03545  Clodronic acid (USAN/INN)
  D03544  Clodronate disodium (USAN); Sodium clodronate hydrate (JAN)
  D07720  Clodronic acid disodium salt

Comment:
  ATC code: M05BA02
